Pathway: galactose metabolism
Organism: Aliivibrio fischeri (strain MJ11) (Vibrio fischeri)

Class: Carbohydrate metabolism

Member: Galactokinase, gene galK (VFMJ11_A0392), UniProt B5ETC9, EC 2.7.1.6
  alpha-D-galactose + ATP = alpha-D-galactose 1-phosphate + ADP + H(+) [RHEA:13553]
  Location: Cytoplasm
  Evidence for the pathway: by sequence model
